A drug

Properties:
Formula: C21H26N2O3
Exact mass: 354.1943
Mol weight: 354.44
Source: Corynanthe johimbe

Efficacy:
alpha2-Adrenergic receptor antagonist

Targets:
ADRA2

Pathways of the targets:
cGMP-PKG signaling pathway (hsa04022)
Neuroactive ligand-receptor interaction (hsa04080)

Class:
Cardiovascular agent
DG01466  Adrenergic receptor antagonist
DG01465  alpha-Adrenergic receptor antagonist
DG01460  alpha2-Adrenergic receptor antagonist

Name of this drug: Yohimbine (DCF)
KEGG drug D08685

Classification:
Anatomical Therapeutic Chemical (ATC) classification > G GENITO URINARY SYSTEM AND SEX HORMONES > G04 UROLOGICALS > G04B UROLOGICALS > G04BE Drugs used in erectile dysfunction > G04BE04 Yohimbine
Risk category of Japanese OTC drugs > First-class OTC drugs > Inorganic and organic chemicals > Yohimbine
Drug groups > Cardiovascular agent > DG01466  Adrenergic receptor antagonist > DG01465  alpha-Adrenergic receptor antagonist > DG01460  alpha2-Adrenergic receptor antagonist > DG00485  Yohimbine
Target-based classification of drugs > G Protein-coupled receptors > Rhodopsin family > Adrenaline > ADRA2

Comment:
Same as: C09256
ATC code: G04BE04
Chemical structure group: DG00485

Cross-references:
CAS: 146-48-5
PubChem: 96025368
ChEBI: 10093
LigandBox: D08685
NIKKAJI: J9.366A
